Organism: Homo sapiens
General function: Involved in response to oxidative stress

Associated metabolites
Selenium; Selenocysteine

References
PMID 15489334, PMID 11042152, PMID 12775843

Protein: Selenoprotein K (gene SELK, UniProt Q9Y6D0, HMDBP10721, locus 3p21.31); also called SelK